Rgma (MGI:MGI:2679262)
GO-CAM causal activity model. Organism: Mus musculus.

Annotated activities:
- Rgma has coreceptor activity [genetic interaction: PMID 15975920]
- Rgma acts causally upstream of or within regulation of BMP signaling pathway [direct assay, sequence orthology: PMID 17472960]
- Rgma acts causally upstream of or within positive regulation of membrane protein ectodomain proteolysis [direct assay: PMID 26651291]
- Rgma acts causally upstream of or within negative regulation of receptor binding [mutant phenotype: PMID 26651291]
- Rgma acts causally upstream of or within positive regulation of protein phosphorylation [sequence orthology: PMID 17472960]
- Rgma acts causally upstream of or within BMP signaling pathway [genetic interaction: PMID 15975920]
- Rgma acts causally upstream of or within neural tube closure [mutant phenotype: PMID 14749425]
- Rgma acts causally upstream of or within negative regulation of neuron projection development [genetic interaction: PMID 26651291]
- Rgma acts causally upstream of or within positive regulation of GTPase activity (input Rhoa) [direct assay: PMID 26651291]
- Rgma acts causally upstream of or within neuron projection development [mutant phenotype: PMID 26651291]
- Rgma has protein binding; input Bmp4 [physical interaction: PMID 15975920]
- Rgma has protein binding; input Bmp2 [physical interaction: PMID 15975920]
- Rgma has signaling receptor binding; input Neo1 [physical interaction: PMID 26651291]
Other statements:
- Rgma (located in cell surface) [direct assay: PMID 14749425]